MNXR147386: holo-[acyl-carrier-protein] synthase

Reaction: adenosine 3',5'-bisphosphate (MNXM1103458) + acyl carrier protein = CoA (MNXM727276) + [Lipoyl-carrier protein]-L-lysine (MNXM91491)
Not balanced or not checked.
EC numbers: 2.7.8.7 (holo-[acyl-carrier-protein] synthase)

The same reaction in each source database:
- SABIO-RK 335: Coenzyme A + Apo-[acyl-carrier protein] = Adenosine 3',5'-bisphosphate + Holo-[acyl-carrier protein]
